Organism: Homo sapiens

Complexes listed under this subunit:
- PSMD11, PSMD12, PSMD14, PSMD3, PSMD8, PSMD7, PSMD4, SEM1, PSMD2, PSMD6, PSMD1, [this subunit] [PDB; PDB:5l4k]

Subunit: PSMD13